Organism: Homo sapiens

Receptors in cell-cell communication lists:
1. PLXNA1 (Plexin-A1): listed by Cellinker (via LIANA), ConnectomeDB2025, NicheNet v2; inferred from the human pair; PMID 17145500, 22632726
2. NRCAM (Neuronal cell adhesion molecule): listed by ConnectomeDB2025; inferred from the human pair; PMID 22632726

Ligand: SEMA6C
Protein name: Semaphorin-6C